HTRA4: innate immunity interactions
Curated in InnateDB. Organism: Homo sapiens.

HTRA4 physically interacts with XIAP (physical interaction). coimmunoprecipitation, kidney cell line, PMID 15201285